Inhibition of mitochondrial DNA polymerase gamma leading to kidney toxicity
Adverse outcome pathway 256, AOP-Wiki
OECD status: Under Development

Abstract:
This Adverse Outcome Pathway describes the sequential key events that link inhibition of mitochondrial DNA polymerase gamma (Pol gamma) to kidney toxicity. Nucleoside and nucleotide (nucleos(t)ide) analogs are widely used as antiviral drugs for the effective treatment of viral infections including HIV and chronic Hepatitis B virus infections. As structural analogs of substrate nucleotides, these drugs act as chain terminators of viral DNA synthesis via competitive inhibition of reverse transcriptase or viral DNA polymerases, thereby blocking virus replication. Besides targeting viral enzymes, nucleos(t)ide antiviral agents are also substrates for human DNA polymerases, which may lead to moderate to life-threatening adverse drug reactions, including peripheral neuropathy, myopathy, lactic acidosis, and acute and chronic kidney injury [1-4]. Toxicity of antiviral nucleos(t)ides has been linked to mitochondrial dysfunction as a consequence of inhibition of mitochondrial DNA polymerase gamma (Pol gamma), a particular sensitive target, and associated inhibition of mtDNA replication [1, 3]. In the kidney, the proximal tubule is the main target of antiviral nucleos(t)ide drug toxicity due to active uptake via basolateral organic anion transporters (e.g. OAT1 and OAT3) expressed at this site [5, 6]. Based on the current mechanistic understanding, the subsequent sequence of key events (KE) leading to kidney injury as an adverse outcome can be described as inhibition of Pol gamma as the molecular initiating event (MIE), leading to mtDNA depletion (KE1), mitochondrial dysfuntion (KE2) and proximal tubule cell toxicity (KE3).

Events in order:
1. Molecular initiating event: Inhibition of mitochondrial DNA polymerase gamma (Pol gamma) [molecular level]
2. Key event: Depletion, mtDNA [cellular level]
3. Key event: Increase, Mitochondrial dysfunction [cellular level]
4. Key event: Increase, Cytotoxicity (renal tubular cell) [cellular level]
5. Adverse outcome: Occurrence, Kidney toxicity [organ level]

Causal links:
- Inhibition of mitochondrial DNA polymerase gamma (Pol gamma) -> Depletion, mtDNA (adjacent, evidence moderate, quantitative understanding low)
- Depletion, mtDNA -> Increase, Mitochondrial dysfunction (adjacent, evidence high, quantitative understanding low)
- Increase, Mitochondrial dysfunction -> Increase, Cytotoxicity (renal tubular cell) (adjacent, evidence high, quantitative understanding low)
- Increase, Cytotoxicity (renal tubular cell) -> Occurrence, Kidney toxicity (adjacent, evidence high, quantitative understanding moderate)

Prototypical stressors: Tenofovir (CAS 147127-20-6); Tenofovir disoproxil fumarate (CAS 202138-50-9); Adefovir (CAS 106941-25-7); Adefovir dipivoxil (CAS 142340-99-6); Cidofovir (CAS 113852-37-2)

Taxa (evidence): Human, rat, mouse (high)
Life stages: All life stages
Sex: Unspecific

Overall assessment:
Mechanistic data on KEs and KERs in this AOP are derived from in vitro and in vivo studies in humans and rodents. The described AOP presents a general mechanism leading to kidney toxicity in preclinical animal species and humans. The described AOP is not limited to a specific life stage or sex.
The sequence of MIE and KEs in this AOP presents a universal mechanism by which nucleos(t)ide analogs are thought to cause toxicity not only in the kidney but also in other organs and tissues, including liver, heart, muscle and the nervous system [1, 3, 4, 7]. The tissue-specificity and severity of the response to a particular nucleos(t)ide analog is considered to be at least in part determined by toxicokinetic factors, most notably active uptake into and efflux from target cells, transport across the mitochondrial membrane and metabolic conversion into the active triphosphate form [5-8]. Nephrotoxicity presents a treatment-limiting toxicity for a number of nucleos(t)ide analogs (e.g. tenofovir, adefovir, cidofovir). Experimental evidence for inhibition of mitochondrial DNA polymerase gamma leading to kidney toxicity as an adverse outcome is comes from in vitro studies, studies in laboratory animals (rats and mice) as well as from reports of patients treated with these compounds. These studies show a strong association between mitochondrial toxicity and antiviral nucleos(t)ide induced nephrotoxicity [9-14], with some studies also demonstrating concomitant mtDNA depletion [9, 11, 12, 15].
The causal relationship between the MIE and the downstream KEs is further supported by studies investigating the mechanism of toxicity of nucleos(t)ide analogs in other cells and tissues. For instance, a significant reduction in mtDNA was observed in muscle biopsies of zidovudine-treated HIV positive patients with myopathy as compared non-HIV-patient controls [16]. Studies with isolated human DNA polymerases demonstrate increased sensitivity of Pol gamma to inhibition by antiretroviral nucleotides as compared to nuclear polymerases. Inhibition of mtDNA synthesis and loss of cell number was observed in a T-lymphoid leukemic cell line (Molt-4) treated with several anti-HIV and anti-HBV nucleoside analogs (d4T, 3'-deoxy-2',3'-didehydrothymidine; FLT, 3'-fluoro-3'-deoxythynidine; ddC, 2',3'-dideoxycytidine), which were also identified as potent inhibition of Pol gamma. However, a number of potent Pol gamma inhibitors did not cause significant effects on mtDNA synthesis and cell viability. Based on these findings, the authors concluded that there was no clear quantitative or qualitative correlation between the inhibition of isolated Pol gamma and inhibition of mitochondrial DNA synthesis in vitro, and moreover that these data are not predictive of in vivo toxicity. It is however important to stress that toxicokinetics, most notably cellular uptake of the tested antivirals, were not considered in this assessment. Thus, it is likely that some of the most potent inhibitors of Pol gamma failed to induce mtDNA depletion and cytotoxicity in this cell model simply because of insufficient cellular uptake [17].

Domain of applicability:
Mechanistic data on KEs and KERs in this AOP are derived from in vitro and in vivo studies in humans and rodents. The described AOP presents a general mechanism leading to kidney toxicity in preclinical animal species (rats, mice) and humans. The described AOP is not limited to a specific life stage or sex.

Essentiality of the key events:
MIE / KE | Short name | Support | Essentiality
MIE | Inhibition, Pol gamma | Inhibition of mtDNA Pol gamma by antiviral nucleos(t)ides demonstrated using enzymatic assays [2, 18-20] | high
KE1 | Depletion, mtDNA | Loss of mtDNA observed in vitro, in laboratory animals and patients after treatment with antiviral nucleos(t)ides [9, 11, 12, 15, 21] | high
KE2 | Dysfunction, mitochondria | Changes in mitochondrial ultrastructure and/or function (e.g. mitochondrial enzyme activities) observed in vitro, in laboratory animals and kidney biopsies of patients after treatment with antiviral nucleos(t)ides [9] [10-14, 21, 22] | high
KE3 | Increase, Cytotoxicity | Cytotoxicity of antiviral nucleos(t)ides observed in a range of kidney cell models with the severity depending on cellular uptake [11-14, 21-24] | high
AO | Occurrence, Kidney Toxicity | Nephrotoxicity observed in laboratory animals and patients after treatment with antiviral nucleos(t)ides [9] [10-14, 25-28] [22] |

Weight of evidence:
Concordance of dose-response relationships
This is still a qualitiative description of the pathway. There is at present no quantitative information on dose-response relationships. Experiments are underway to provide quantitative understanding of dose-response relationships and response-response relationships between upstream and downstream KEs. In establishing dose-response relationships, it needs to be considered that effective excision of nucleotides by proofreading exonuclease of DNA polymerase as a repair mechanism may affect downstream KEs [2].
Temporal concordance among the key events and adverse outcome
The individual KEs are shown to occur prior to or concomitant with the onset of nephrotoxicity.
Strength, consistency, and specificity of association of adverse outcome and initiating event
The scientific evidence on the association between inhibition of DNA Polymerase gamma (MIE) and kidney toxicity (AO) is strong and consistent. The MIE is not specific for kidney toxicity as is considered responsible for a range of adverse effects of antiviral nucleos(t)ide treatment, whereby the site of toxicity appears to be at least in part determined by the toxicokinetics of individual drugs.
Biological plausibility, coherence, and consistency of the experimental evidence
Since antiviral nucleos(t)ide analogs are specifically designed to inhibit (viral) DNA polymerases or reverse transcriptase, off-target effects via interaction of human DNA polymerases are biologically plausible and consistent with the pharmacological MoA. The described AOP is biologically plausible, coherent and supported by experimental data.
Alternative mechanism(s) that logically present themselves and the extent to which they may distract from the postulated AOP
There are no alternative mechanism(s) that logically present themselves, although a contribution of yet undefined off-target effects to the overall AO cannot be excluded.
Uncertainties, inconsistencies and data gaps
This AOP is plausible and consistent with general biological knowledge. Quantitative information on dose response-relationships as well as repsonse-response relationships for upstream and downstream KEs is needed to support its applicability for the development of alternative in vitro tests for nephrotoxicity testing.

Quantitative considerations:
Quantitative data on KERs between upstream and downstream KE are still lacking.

Potential applications:
The described AOP is intended to provide a mechanistic framework for the development of in vitro bioactivity assays capable of predicting quantitative points of departure for safety assessment with regard to nephrotoxicity. Such assays may form part of an integrated testing strategy to reduce the need for repeated dose toxicity studies (e.g. OECD Guideline 407; OECD Guideline 407) and to aid in the design of new antiviral drugs.

References:
1. Lewis, W. and M.C. Dalakas, Mitochondrial toxicity of antiviral drugs. Nat Med, 1995. 1(5): p. 417-22.
2. Johnson, A.A., et al., Toxicity of antiviral nucleoside analogs and the human mitochondrial DNA polymerase. J Biol Chem, 2001. 276(44): p. 40847-57.
3. Fontana, R.J., Side effects of long-term oral antiviral therapy for hepatitis B. Hepatology, 2009. 49(5 Suppl): p. S185-95.
4. Fung, J., et al., Extrahepatic effects of nucleoside and nucleotide analogues in chronic hepatitis B treatment. J Gastroenterol Hepatol, 2014. 29(3): p. 428-34.
5. Izzedine, H., V. Launay-Vacher, and G. Deray, Antiviral drug-induced nephrotoxicity. American Journal of Kidney Diseases, 2005. 45(5): p. 804-817.
6. Uwai, Y., et al., Renal transport of adefovir, cidofovir, and tenofovir by SLC22A family members (hOAT1, hOAT3, and hOCT2). Pharm Res, 2007. 24(4): p. 811-5.
7. Lewis, W., B.J. Day, and W.C. Copeland, Mitochondrial toxicity of NRTI antiviral drugs: an integrated cellular perspective. Nat Rev Drug Discov, 2003. 2(10): p. 812-22.
8. Kohler, J.J., et al., Tenofovir renal proximal tubular toxicity is regulated by OAT1 and MRP4 transporters. Lab Invest, 2011. 91(6): p. 852-8.
9. Lebrecht, D., et al., Mitochondrial Tubulopathy in Tenofovir Disoproxil Fumarate-Treated Rats. Jaids-Journal of Acquired Immune Deficiency Syndromes, 2009. 51(3): p. 258-263.
10. Cote, H.C., et al., Exploring mitochondrial nephrotoxicity as a potential mechanism of kidney dysfunction among HIV-infected patients on highly active antiretroviral therapy. Antivir Ther, 2006. 11(1): p. 79-86.
11. Tanji, N., et al., Adefovir nephrotoxicity: possible role of mitochondrial DNA depletion. Hum Pathol, 2001. 32(7): p. 734-40.
12. Kohler, J.J., et al., Tenofovir renal toxicity targets mitochondria of renal proximal tubules. Lab Invest, 2009. 89(5): p. 513-9.
13. Herlitz, L.C., et al., Tenofovir nephrotoxicity: acute tubular necrosis with distinctive clinical, pathological, and mitochondrial abnormalities. Kidney Int, 2010. 78(11): p. 1171-7.
14. Ramamoorthy, H., P. Abraham, and B. Isaac, Mitochondrial dysfunction and electron transport chain complex defect in a rat model of tenofovir disoproxil fumarate nephrotoxicity. J Biochem Mol Toxicol, 2014. 28(6): p. 246-55.
15. Kohler, J.J. and S.H. Hosseini, Subcellular renal proximal tubular mitochondrial toxicity with tenofovir treatment. Methods Mol Biol, 2011. 755: p. 267-77.
16. Arnaudo, E., et al., Depletion of muscle mitochondrial DNA in AIDS patients with zidovudine-induced myopathy. Lancet, 1991. 337(8740): p. 508-10.
17. Martin, J.L., et al., Effects of antiviral nucleoside analogs on human DNA polymerases and mitochondrial DNA synthesis. Antimicrob Agents Chemother, 1994. 38(12): p. 2743-9.
18. Lee, H., J. Hanes, and K.A. Johnson, Toxicity of nucleoside analogues used to treat AIDS and the selectivity of the mitochondrial DNA polymerase. Biochemistry, 2003. 42(50): p. 14711-9.
19. Cherrington, J.M., et al., Kinetic Interaction of the Diphosphates of 9-(2-Phosphonylmethoxyethyl)Adenine and Other Anti-Hiv Active Purine Congeners with Hiv Reverse-Transcriptase and Human DNA Polymerase-Alpha, Polymerase-Beta and Polymerase-Gamma. Antiviral Chemistry & Chemotherapy, 1995. 6(4): p. 217-221.
20. Naesens, L., et al., HPMPC (cidofovir), PMEA (adefovir) and related acyclic nucleoside phosphonate analogues: A review of their pharmacology and clinical potential in the treatment of viral infections. Antiviral Chemistry & Chemotherapy, 1997. 8(1): p. 1-23.
21. Zhao, X., et al., Tenofovir and adefovir down-regulate mitochondrial chaperone TRAP1 and succinate dehydrogenase subunit B to metabolically reprogram glucose metabolism and induce nephrotoxicity. Sci Rep, 2017. 7: p. 46344.
22. Talmon, G., L.D. Cornell, and D.J. Lager, Mitochondrial changes in cidofovir therapy for BK virus nephropathy. Transplant Proc, 2010. 42(5): p. 1713-5.
23. Zhang, X., et al., Intracellular concentrations determine the cytotoxicity of adefovir, cidofovir and tenofovir. Toxicol In Vitro, 2015. 29(1): p. 251-8.
24. Nieskens, T.T., et al., A Human Renal Proximal Tubule Cell Line with Stable Organic Anion Transporter 1 and 3 Expression Predictive for Antiviral-Induced Toxicity. AAPS J, 2016. 18(2): p. 465-75.
25. Liborio, A.B., et al., Rosiglitazone reverses tenofovir-induced nephrotoxicity. Kidney Int, 2008. 74(7): p. 910-8.
26. Woodward, C.L.N., et al., Tenofovir-associated renal and bone toxicity. Hiv Medicine, 2009. 10(8): p. 482-487.
27. Gara, N., et al., Renal tubular dysfunction during long-term adefovir or tenofovir therapy in chronic hepatitis B. Aliment Pharmacol Ther, 2012. 35(11): p. 1317-25.
28. Vora, S.B., A.W. Brothers, and J.A. Englund, Renal Toxicity in Pediatric Patients Receiving Cidofovir for the Treatment of Adenovirus Infection. J Pediatric Infect Dis Soc, 2017.